Organism: Bos taurus

Pathways
Cardiolipin Biosynthesis CL(18:1(11Z)/18:1(9Z)/20:4(5Z,8Z,11Z,14Z)/18:0) (SMP0078832); Cardiolipin Biosynthesis CL(18:1(11Z)/18:1(9Z)/20:4(5Z,8Z,11Z,14Z)/18:1(11Z)) (SMP0078833); Cardiolipin Biosynthesis CL(18:1(11Z)/18:1(9Z)/20:4(5Z,8Z,11Z,14Z)/18:1(9Z)) (SMP0078834); Cardiolipin Biosynthesis CL(18:1(11Z)/18:1(9Z)/20:4(5Z,8Z,11Z,14Z)/18:2(9Z,12Z)) (SMP0078835); Cardiolipin Biosynthesis CL(18:1(11Z)/18:1(9Z)/20:4(5Z,8Z,11Z,14Z)/20:4(5Z,8Z,11Z,14Z)) (SMP0078836); Cardiolipin Biosynthesis CL(18:1(11Z)/18:1(9Z)/20:4(5Z,8Z,11Z,14Z)/22:5(4Z,7Z,10Z,13Z,16Z)) (SMP0078837); Cardiolipin Biosynthesis CL(18:1(11Z)/18:1(9Z)/20:4(5Z,8Z,11Z,14Z)/22:5(7Z,10Z,13Z,16Z,19Z)) (SMP0078838); Cardiolipin Biosynthesis CL(18:1(11Z)/18:1(9Z)/20:4(5Z,8Z,11Z,14Z)/22:6(4Z,7Z,10Z,13Z,16Z,19Z)) (SMP0078839); Cardiolipin Biosynthesis CL(18:1(11Z)/18:1(9Z)/22:5(4Z,7Z,10Z,13Z,16Z)/16:0) (SMP0078840); Cardiolipin Biosynthesis CL(18:1(11Z)/18:1(9Z)/22:5(4Z,7Z,10Z,13Z,16Z)/16:1(9Z)) (SMP0078841); Cardiolipin Biosynthesis CL(18:1(11Z)/18:1(9Z)/22:5(4Z,7Z,10Z,13Z,16Z)/18:0) (SMP0078842); Cardiolipin Biosynthesis CL(18:1(11Z)/18:1(9Z)/22:5(4Z,7Z,10Z,13Z,16Z)/18:1(11Z)) (SMP0078843); Cardiolipin Biosynthesis CL(18:1(11Z)/18:1(9Z)/22:5(4Z,7Z,10Z,13Z,16Z)/18:1(9Z)) (SMP0078844); Cardiolipin Biosynthesis CL(18:1(11Z)/18:1(9Z)/22:5(4Z,7Z,10Z,13Z,16Z)/18:2(9Z,12Z)) (SMP0078845); Cardiolipin Biosynthesis CL(18:1(11Z)/18:1(9Z)/22:5(4Z,7Z,10Z,13Z,16Z)/20:4(5Z,8Z,11Z,14Z)) (SMP0078846); Cardiolipin Biosynthesis CL(18:1(11Z)/18:1(9Z)/22:5(4Z,7Z,10Z,13Z,16Z)/22:5(4Z,7Z,10Z,13Z,16Z)) (SMP0078847); Cardiolipin Biosynthesis CL(18:1(11Z)/18:1(9Z)/22:5(4Z,7Z,10Z,13Z,16Z)/22:5(7Z,10Z,13Z,16Z,19Z)) (SMP0078848); Cardiolipin Biosynthesis CL(18:1(11Z)/18:1(9Z)/22:5(4Z,7Z,10Z,13Z,16Z)/22:6(4Z,7Z,10Z,13Z,16Z,19Z)) (SMP0078849); Cardiolipin Biosynthesis CL(18:1(11Z)/18:1(9Z)/22:5(7Z,10Z,13Z,16Z,19Z)/16:0) (SMP0078850); Cardiolipin Biosynthesis CL(18:1(11Z)/18:1(9Z)/22:5(7Z,10Z,13Z,16Z,19Z)/16:1(9Z)) (SMP0078851); Cardiolipin Biosynthesis CL(18:1(11Z)/18:1(9Z)/22:5(7Z,10Z,13Z,16Z,19Z)/18:0) (SMP0078852); Cardiolipin Biosynthesis CL(18:1(11Z)/18:1(9Z)/22:5(7Z,10Z,13Z,16Z,19Z)/18:1(11Z)) (SMP0078853); Cardiolipin Biosynthesis CL(18:1(11Z)/18:1(9Z)/22:5(7Z,10Z,13Z,16Z,19Z)/18:1(9Z)) (SMP0078854); Cardiolipin Biosynthesis CL(18:1(11Z)/18:1(9Z)/22:5(7Z,10Z,13Z,16Z,19Z)/18:2(9Z,12Z)) (SMP0078855); Cardiolipin Biosynthesis CL(18:1(11Z)/18:1(9Z)/22:5(7Z,10Z,13Z,16Z,19Z)/20:4(5Z,8Z,11Z,14Z)) (SMP0078856); Cardiolipin Biosynthesis CL(18:1(11Z)/18:1(9Z)/22:5(7Z,10Z,13Z,16Z,19Z)/22:5(4Z,7Z,10Z,13Z,16Z)) (SMP0078857); Cardiolipin Biosynthesis CL(18:1(11Z)/18:1(9Z)/22:5(7Z,10Z,13Z,16Z,19Z)/22:5(7Z,10Z,13Z,16Z,19Z)) (SMP0078858); Cardiolipin Biosynthesis CL(18:1(11Z)/18:1(9Z)/22:5(7Z,10Z,13Z,16Z,19Z)/22:6(4Z,7Z,10Z,13Z,16Z,19Z)) (SMP0078859); Cardiolipin Biosynthesis CL(18:1(11Z)/18:1(9Z)/22:6(4Z,7Z,10Z,13Z,16Z,19Z)/16:0) (SMP0078860); Cardiolipin Biosynthesis CL(18:1(11Z)/18:1(9Z)/22:6(4Z,7Z,10Z,13Z,16Z,19Z)/16:1(9Z)) (SMP0078861); Cardiolipin Biosynthesis CL(18:1(11Z)/18:1(9Z)/22:6(4Z,7Z,10Z,13Z,16Z,19Z)/18:0) (SMP0078862); Cardiolipin Biosynthesis CL(18:1(11Z)/18:1(9Z)/22:6(4Z,7Z,10Z,13Z,16Z,19Z)/18:1(11Z)) (SMP0078863); Cardiolipin Biosynthesis CL(18:1(11Z)/18:1(9Z)/22:6(4Z,7Z,10Z,13Z,16Z,19Z)/18:1(9Z)) (SMP0078864); Cardiolipin Biosynthesis CL(18:1(11Z)/18:1(9Z)/22:6(4Z,7Z,10Z,13Z,16Z,19Z)/18:2(9Z,12Z)) (SMP0078865); Cardiolipin Biosynthesis CL(18:1(11Z)/18:1(9Z)/22:6(4Z,7Z,10Z,13Z,16Z,19Z)/20:4(5Z,8Z,11Z,14Z)) (SMP0078866); Cardiolipin Biosynthesis CL(18:1(11Z)/18:1(9Z)/22:6(4Z,7Z,10Z,13Z,16Z,19Z)/22:5(4Z,7Z,10Z,13Z,16Z)) (SMP0078867); Cardiolipin Biosynthesis CL(18:1(11Z)/18:1(9Z)/22:6(4Z,7Z,10Z,13Z,16Z,19Z)/22:5(7Z,10Z,13Z,16Z,19Z)) (SMP0078868); Cardiolipin Biosynthesis CL(18:1(11Z)/18:1(9Z)/22:6(4Z,7Z,10Z,13Z,16Z,19Z)/22:6(4Z,7Z,10Z,13Z,16Z,19Z)) (SMP0078869); Cardiolipin Biosynthesis CL(18:1(11Z)/18:2(9Z,12Z)/18:1(11Z)/18:2(9Z,12Z)) (SMP0078870); Cardiolipin Biosynthesis CL(18:1(11Z)/18:2(9Z,12Z)/18:1(11Z)/20:4(5Z,8Z,11Z,14Z)) (SMP0078871); Cardiolipin Biosynthesis CL(18:1(11Z)/18:2(9Z,12Z)/18:1(11Z)/22:5(4Z,7Z,10Z,13Z,16Z)) (SMP0078872); Cardiolipin Biosynthesis CL(18:1(11Z)/18:2(9Z,12Z)/18:1(11Z)/22:5(7Z,10Z,13Z,16Z,19Z)) (SMP0078873); Cardiolipin Biosynthesis CL(18:1(11Z)/18:2(9Z,12Z)/18:1(11Z)/22:6(4Z,7Z,10Z,13Z,16Z,19Z)) (SMP0078874); Cardiolipin Biosynthesis CL(18:1(11Z)/18:2(9Z,12Z)/18:1(9Z)/16:0) (SMP0078875); Cardiolipin Biosynthesis CL(18:1(11Z)/18:2(9Z,12Z)/18:1(9Z)/16:1(9Z)) (SMP0078876); Cardiolipin Biosynthesis CL(18:1(11Z)/18:2(9Z,12Z)/18:1(9Z)/18:0) (SMP0078877); Cardiolipin Biosynthesis CL(18:1(11Z)/18:2(9Z,12Z)/18:1(9Z)/18:1(11Z)) (SMP0078878); Cardiolipin Biosynthesis CL(18:1(11Z)/18:2(9Z,12Z)/18:1(9Z)/18:1(9Z)) (SMP0078879); Cardiolipin Biosynthesis CL(18:1(11Z)/18:2(9Z,12Z)/18:1(9Z)/18:2(9Z,12Z)) (SMP0078880); Cardiolipin Biosynthesis CL(18:1(11Z)/18:2(9Z,12Z)/18:1(9Z)/20:4(5Z,8Z,11Z,14Z)) (SMP0078881); Cardiolipin Biosynthesis CL(18:1(11Z)/18:2(9Z,12Z)/18:1(9Z)/22:5(4Z,7Z,10Z,13Z,16Z)) (SMP0078882); Cardiolipin Biosynthesis CL(18:1(11Z)/18:2(9Z,12Z)/18:1(9Z)/22:5(7Z,10Z,13Z,16Z,19Z)) (SMP0078883); Cardiolipin Biosynthesis CL(18:1(11Z)/18:2(9Z,12Z)/18:1(9Z)/22:6(4Z,7Z,10Z,13Z,16Z,19Z)) (SMP0078884); Cardiolipin Biosynthesis CL(18:1(11Z)/18:2(9Z,12Z)/18:2(9Z,12Z)/16:0) (SMP0078885); Cardiolipin Biosynthesis CL(18:1(11Z)/18:2(9Z,12Z)/18:2(9Z,12Z)/16:1(9Z)) (SMP0078886); Cardiolipin Biosynthesis CL(18:1(11Z)/18:2(9Z,12Z)/18:2(9Z,12Z)/18:0) (SMP0078887); Cardiolipin Biosynthesis CL(18:1(11Z)/18:2(9Z,12Z)/18:2(9Z,12Z)/18:1(11Z)) (SMP0078888); Cardiolipin Biosynthesis CL(18:1(11Z)/18:2(9Z,12Z)/18:2(9Z,12Z)/18:1(9Z)) (SMP0078889); Cardiolipin Biosynthesis CL(18:1(11Z)/18:2(9Z,12Z)/18:2(9Z,12Z)/18:2(9Z,12Z)) (SMP0078890); Cardiolipin Biosynthesis CL(18:1(11Z)/18:2(9Z,12Z)/18:2(9Z,12Z)/20:4(5Z,8Z,11Z,14Z)) (SMP0078891); Cardiolipin Biosynthesis CL(18:1(11Z)/18:2(9Z,12Z)/18:2(9Z,12Z)/22:5(4Z,7Z,10Z,13Z,16Z)) (SMP0078892); Cardiolipin Biosynthesis CL(18:1(11Z)/18:2(9Z,12Z)/18:2(9Z,12Z)/22:5(7Z,10Z,13Z,16Z,19Z)) (SMP0078893); Cardiolipin Biosynthesis CL(18:1(11Z)/18:2(9Z,12Z)/18:2(9Z,12Z)/22:6(4Z,7Z,10Z,13Z,16Z,19Z)) (SMP0078894); Cardiolipin Biosynthesis CL(18:1(11Z)/18:2(9Z,12Z)/20:4(5Z,8Z,11Z,14Z)/18:1(11Z)) (SMP0078895); Cardiolipin Biosynthesis CL(18:1(11Z)/18:2(9Z,12Z)/20:4(5Z,8Z,11Z,14Z)/18:1(9Z)) (SMP0078896); Cardiolipin Biosynthesis CL(18:1(11Z)/18:2(9Z,12Z)/20:4(5Z,8Z,11Z,14Z)/18:2(9Z,12Z)) (SMP0078897); Cardiolipin Biosynthesis CL(18:1(11Z)/18:2(9Z,12Z)/20:4(5Z,8Z,11Z,14Z)/20:4(5Z,8Z,11Z,14Z)) (SMP0078898); Cardiolipin Biosynthesis CL(18:1(11Z)/18:2(9Z,12Z)/22:5(4Z,7Z,10Z,13Z,16Z)/18:1(11Z)) (SMP0078899); Cardiolipin Biosynthesis CL(18:1(11Z)/18:2(9Z,12Z)/22:5(4Z,7Z,10Z,13Z,16Z)/18:1(9Z)) (SMP0078900); Cardiolipin Biosynthesis CL(18:1(11Z)/18:2(9Z,12Z)/22:5(4Z,7Z,10Z,13Z,16Z)/18:2(9Z,12Z)) (SMP0078901); Cardiolipin Biosynthesis CL(18:1(11Z)/18:2(9Z,12Z)/22:5(4Z,7Z,10Z,13Z,16Z)/22:5(4Z,7Z,10Z,13Z,16Z)) (SMP0078902); Cardiolipin Biosynthesis CL(18:1(11Z)/18:2(9Z,12Z)/22:5(4Z,7Z,10Z,13Z,16Z)/22:5(7Z,10Z,13Z,16Z,19Z)) (SMP0078903); Cardiolipin Biosynthesis CL(18:1(11Z)/18:2(9Z,12Z)/22:5(7Z,10Z,13Z,16Z,19Z)/18:1(11Z)) (SMP0078904); Cardiolipin Biosynthesis CL(18:1(11Z)/18:2(9Z,12Z)/22:5(7Z,10Z,13Z,16Z,19Z)/18:1(9Z)) (SMP0078905); Cardiolipin Biosynthesis CL(18:1(11Z)/18:2(9Z,12Z)/22:5(7Z,10Z,13Z,16Z,19Z)/18:2(9Z,12Z)) (SMP0078906); Cardiolipin Biosynthesis CL(18:1(11Z)/18:2(9Z,12Z)/22:5(7Z,10Z,13Z,16Z,19Z)/22:5(4Z,7Z,10Z,13Z,16Z)) (SMP0078907); Cardiolipin Biosynthesis CL(18:1(11Z)/18:2(9Z,12Z)/22:5(7Z,10Z,13Z,16Z,19Z)/22:5(7Z,10Z,13Z,16Z,19Z)) (SMP0078908); Cardiolipin Biosynthesis CL(18:1(11Z)/18:2(9Z,12Z)/22:6(4Z,7Z,10Z,13Z,16Z,19Z)/18:1(11Z)) (SMP0078909); Cardiolipin Biosynthesis CL(18:1(11Z)/18:2(9Z,12Z)/22:6(4Z,7Z,10Z,13Z,16Z,19Z)/18:1(9Z)) (SMP0078910); Cardiolipin Biosynthesis CL(18:1(11Z)/18:2(9Z,12Z)/22:6(4Z,7Z,10Z,13Z,16Z,19Z)/18:2(9Z,12Z)) (SMP0078911); Cardiolipin Biosynthesis CL(18:1(11Z)/18:2(9Z,12Z)/22:6(4Z,7Z,10Z,13Z,16Z,19Z)/22:6(4Z,7Z,10Z,13Z,16Z,19Z)) (SMP0078912); Cardiolipin Biosynthesis CL(18:1(11Z)/20:4(5Z,8Z,11Z,14Z)/18:1(11Z)/20:4(5Z,8Z,11Z,14Z)) (SMP0078913); Cardiolipin Biosynthesis CL(18:1(11Z)/20:4(5Z,8Z,11Z,14Z)/18:1(11Z)/22:5(4Z,7Z,10Z,13Z,16Z)) (SMP0078914); Cardiolipin Biosynthesis CL(18:1(11Z)/20:4(5Z,8Z,11Z,14Z)/18:1(11Z)/22:5(7Z,10Z,13Z,16Z,19Z)) (SMP0078915); Cardiolipin Biosynthesis CL(18:1(11Z)/20:4(5Z,8Z,11Z,14Z)/18:1(11Z)/22:6(4Z,7Z,10Z,13Z,16Z,19Z)) (SMP0078916); Cardiolipin Biosynthesis CL(18:1(11Z)/20:4(5Z,8Z,11Z,14Z)/18:1(9Z)/16:0) (SMP0078917); Cardiolipin Biosynthesis CL(18:1(11Z)/20:4(5Z,8Z,11Z,14Z)/18:1(9Z)/16:1(9Z)) (SMP0078918); Cardiolipin Biosynthesis CL(18:1(11Z)/20:4(5Z,8Z,11Z,14Z)/18:1(9Z)/18:0) (SMP0078919); Cardiolipin Biosynthesis CL(18:1(11Z)/20:4(5Z,8Z,11Z,14Z)/18:1(9Z)/18:1(11Z)) (SMP0078920); Cardiolipin Biosynthesis CL(18:1(11Z)/20:4(5Z,8Z,11Z,14Z)/18:1(9Z)/18:1(9Z)) (SMP0078921); Cardiolipin Biosynthesis CL(18:1(11Z)/20:4(5Z,8Z,11Z,14Z)/18:1(9Z)/18:2(9Z,12Z)) (SMP0078922); Cardiolipin Biosynthesis CL(18:1(11Z)/20:4(5Z,8Z,11Z,14Z)/18:1(9Z)/20:4(5Z,8Z,11Z,14Z)) (SMP0078923); Cardiolipin Biosynthesis CL(18:1(11Z)/20:4(5Z,8Z,11Z,14Z)/18:1(9Z)/22:5(4Z,7Z,10Z,13Z,16Z)) (SMP0078924); Cardiolipin Biosynthesis CL(18:1(11Z)/20:4(5Z,8Z,11Z,14Z)/18:1(9Z)/22:5(7Z,10Z,13Z,16Z,19Z)) (SMP0078925); Cardiolipin Biosynthesis CL(18:1(11Z)/20:4(5Z,8Z,11Z,14Z)/18:1(9Z)/22:6(4Z,7Z,10Z,13Z,16Z,19Z)) (SMP0078926); Cardiolipin Biosynthesis CL(18:1(11Z)/20:4(5Z,8Z,11Z,14Z)/18:2(9Z,12Z)/18:1(11Z)) (SMP0078927); Cardiolipin Biosynthesis CL(18:1(11Z)/20:4(5Z,8Z,11Z,14Z)/18:2(9Z,12Z)/18:1(9Z)) (SMP0078928); Cardiolipin Biosynthesis CL(18:1(11Z)/20:4(5Z,8Z,11Z,14Z)/18:2(9Z,12Z)/18:2(9Z,12Z)) (SMP0078929); Cardiolipin Biosynthesis CL(18:1(11Z)/20:4(5Z,8Z,11Z,14Z)/18:2(9Z,12Z)/20:4(5Z,8Z,11Z,14Z)) (SMP0078930); Cardiolipin Biosynthesis CL(18:1(11Z)/20:4(5Z,8Z,11Z,14Z)/20:4(5Z,8Z,11Z,14Z)/16:0) (SMP0078931); Cardiolipin Biosynthesis CL(18:1(11Z)/20:4(5Z,8Z,11Z,14Z)/20:4(5Z,8Z,11Z,14Z)/16:1(9Z)) (SMP0078932); Cardiolipin Biosynthesis CL(18:1(11Z)/20:4(5Z,8Z,11Z,14Z)/20:4(5Z,8Z,11Z,14Z)/18:0) (SMP0078933); Cardiolipin Biosynthesis CL(18:1(11Z)/20:4(5Z,8Z,11Z,14Z)/20:4(5Z,8Z,11Z,14Z)/18:1(11Z)) (SMP0078934); Cardiolipin Biosynthesis CL(18:1(11Z)/20:4(5Z,8Z,11Z,14Z)/20:4(5Z,8Z,11Z,14Z)/18:1(9Z)) (SMP0078935); Cardiolipin Biosynthesis CL(18:1(11Z)/20:4(5Z,8Z,11Z,14Z)/20:4(5Z,8Z,11Z,14Z)/18:2(9Z,12Z)) (SMP0078936); Cardiolipin Biosynthesis CL(18:1(11Z)/20:4(5Z,8Z,11Z,14Z)/20:4(5Z,8Z,11Z,14Z)/20:4(5Z,8Z,11Z,14Z)) (SMP0078937); Cardiolipin Biosynthesis CL(18:1(11Z)/20:4(5Z,8Z,11Z,14Z)/20:4(5Z,8Z,11Z,14Z)/22:5(4Z,7Z,10Z,13Z,16Z)) (SMP0078938); Cardiolipin Biosynthesis CL(18:1(11Z)/20:4(5Z,8Z,11Z,14Z)/20:4(5Z,8Z,11Z,14Z)/22:5(7Z,10Z,13Z,16Z,19Z)) (SMP0078939); Cardiolipin Biosynthesis CL(18:1(11Z)/20:4(5Z,8Z,11Z,14Z)/20:4(5Z,8Z,11Z,14Z)/22:6(4Z,7Z,10Z,13Z,16Z,19Z)) (SMP0078940); Cardiolipin Biosynthesis CL(18:1(11Z)/20:4(5Z,8Z,11Z,14Z)/22:5(4Z,7Z,10Z,13Z,16Z)/18:1(11Z)) (SMP0078941); Cardiolipin Biosynthesis CL(18:1(11Z)/20:4(5Z,8Z,11Z,14Z)/22:5(4Z,7Z,10Z,13Z,16Z)/18:1(9Z)) (SMP0078942); Cardiolipin Biosynthesis CL(18:1(11Z)/20:4(5Z,8Z,11Z,14Z)/22:5(4Z,7Z,10Z,13Z,16Z)/20:4(5Z,8Z,11Z,14Z)) (SMP0078943); Cardiolipin Biosynthesis CL(18:1(11Z)/20:4(5Z,8Z,11Z,14Z)/22:5(4Z,7Z,10Z,13Z,16Z)/22:5(4Z,7Z,10Z,13Z,16Z)) (SMP0078944); Cardiolipin Biosynthesis CL(18:1(11Z)/20:4(5Z,8Z,11Z,14Z)/22:5(4Z,7Z,10Z,13Z,16Z)/22:5(7Z,10Z,13Z,16Z,19Z)) (SMP0078945); Cardiolipin Biosynthesis CL(18:1(11Z)/20:4(5Z,8Z,11Z,14Z)/22:5(7Z,10Z,13Z,16Z,19Z)/18:1(11Z)) (SMP0078946); Cardiolipin Biosynthesis CL(18:1(11Z)/20:4(5Z,8Z,11Z,14Z)/22:5(7Z,10Z,13Z,16Z,19Z)/18:1(9Z)) (SMP0078947); Cardiolipin Biosynthesis CL(18:1(11Z)/20:4(5Z,8Z,11Z,14Z)/22:5(7Z,10Z,13Z,16Z,19Z)/20:4(5Z,8Z,11Z,14Z)) (SMP0078948); Cardiolipin Biosynthesis CL(18:1(11Z)/20:4(5Z,8Z,11Z,14Z)/22:5(7Z,10Z,13Z,16Z,19Z)/22:5(4Z,7Z,10Z,13Z,16Z)) (SMP0078949); Cardiolipin Biosynthesis CL(18:1(11Z)/20:4(5Z,8Z,11Z,14Z)/22:5(7Z,10Z,13Z,16Z,19Z)/22:5(7Z,10Z,13Z,16Z,19Z)) (SMP0078950); Cardiolipin Biosynthesis CL(18:1(11Z)/20:4(5Z,8Z,11Z,14Z)/22:6(4Z,7Z,10Z,13Z,16Z,19Z)/18:1(11Z)) (SMP0078951); Cardiolipin Biosynthesis CL(18:1(11Z)/20:4(5Z,8Z,11Z,14Z)/22:6(4Z,7Z,10Z,13Z,16Z,19Z)/18:1(9Z)) (SMP0078952); Cardiolipin Biosynthesis CL(18:1(11Z)/20:4(5Z,8Z,11Z,14Z)/22:6(4Z,7Z,10Z,13Z,16Z,19Z)/20:4(5Z,8Z,11Z,14Z)) (SMP0078953); Cardiolipin Biosynthesis CL(18:1(11Z)/20:4(5Z,8Z,11Z,14Z)/22:6(4Z,7Z,10Z,13Z,16Z,19Z)/22:6(4Z,7Z,10Z,13Z,16Z,19Z)) (SMP0078954); Cardiolipin Biosynthesis CL(18:1(11Z)/22:5(4Z,7Z,10Z,13Z,16Z)/18:1(11Z)/22:5(4Z,7Z,10Z,13Z,16Z)) (SMP0078955); Cardiolipin Biosynthesis CL(18:1(11Z)/22:5(4Z,7Z,10Z,13Z,16Z)/18:1(11Z)/22:5(7Z,10Z,13Z,16Z,19Z)) (SMP0078956); Cardiolipin Biosynthesis CL(18:1(11Z)/22:5(4Z,7Z,10Z,13Z,16Z)/18:1(11Z)/22:6(4Z,7Z,10Z,13Z,16Z,19Z)) (SMP0078957); Cardiolipin Biosynthesis CL(18:1(11Z)/22:5(4Z,7Z,10Z,13Z,16Z)/18:1(9Z)/16:0) (SMP0078958); Cardiolipin Biosynthesis CL(18:1(11Z)/22:5(4Z,7Z,10Z,13Z,16Z)/18:1(9Z)/16:1(9Z)) (SMP0078959); Cardiolipin Biosynthesis CL(18:1(11Z)/22:5(4Z,7Z,10Z,13Z,16Z)/18:1(9Z)/18:0) (SMP0078960); Cardiolipin Biosynthesis CL(18:1(11Z)/22:5(4Z,7Z,10Z,13Z,16Z)/18:1(9Z)/18:1(11Z)) (SMP0078961); Cardiolipin Biosynthesis CL(18:1(11Z)/22:5(4Z,7Z,10Z,13Z,16Z)/18:1(9Z)/18:1(9Z)) (SMP0078962); Cardiolipin Biosynthesis CL(18:1(11Z)/22:5(4Z,7Z,10Z,13Z,16Z)/18:1(9Z)/18:2(9Z,12Z)) (SMP0078963); Cardiolipin Biosynthesis CL(18:1(11Z)/22:5(4Z,7Z,10Z,13Z,16Z)/18:1(9Z)/20:4(5Z,8Z,11Z,14Z)) (SMP0078964); Cardiolipin Biosynthesis CL(18:1(11Z)/22:5(4Z,7Z,10Z,13Z,16Z)/18:1(9Z)/22:5(4Z,7Z,10Z,13Z,16Z)) (SMP0078965); Cardiolipin Biosynthesis CL(18:1(11Z)/22:5(4Z,7Z,10Z,13Z,16Z)/18:1(9Z)/22:5(7Z,10Z,13Z,16Z,19Z)) (SMP0078966); Cardiolipin Biosynthesis CL(18:1(11Z)/22:5(4Z,7Z,10Z,13Z,16Z)/18:1(9Z)/22:6(4Z,7Z,10Z,13Z,16Z,19Z)) (SMP0078967); Cardiolipin Biosynthesis CL(18:1(11Z)/22:5(4Z,7Z,10Z,13Z,16Z)/18:2(9Z,12Z)/18:1(11Z)) (SMP0078968); Cardiolipin Biosynthesis CL(18:1(11Z)/22:5(4Z,7Z,10Z,13Z,16Z)/18:2(9Z,12Z)/18:1(9Z)) (SMP0078969); Cardiolipin Biosynthesis CL(18:1(11Z)/22:5(4Z,7Z,10Z,13Z,16Z)/18:2(9Z,12Z)/18:2(9Z,12Z)) (SMP0078970); Cardiolipin Biosynthesis CL(18:1(11Z)/22:5(4Z,7Z,10Z,13Z,16Z)/18:2(9Z,12Z)/22:5(4Z,7Z,10Z,13Z,16Z)) (SMP0078971); Cardiolipin Biosynthesis CL(18:1(11Z)/22:5(4Z,7Z,10Z,13Z,16Z)/18:2(9Z,12Z)/22:5(7Z,10Z,13Z,16Z,19Z)) (SMP0078972); Cardiolipin Biosynthesis CL(18:1(11Z)/22:5(4Z,7Z,10Z,13Z,16Z)/20:4(5Z,8Z,11Z,14Z)/18:1(11Z)) (SMP0078973); Cardiolipin Biosynthesis CL(18:1(11Z)/22:5(4Z,7Z,10Z,13Z,16Z)/20:4(5Z,8Z,11Z,14Z)/18:1(9Z)) (SMP0078974); Cardiolipin Biosynthesis CL(18:1(11Z)/22:5(4Z,7Z,10Z,13Z,16Z)/20:4(5Z,8Z,11Z,14Z)/20:4(5Z,8Z,11Z,14Z)) (SMP0078975); Cardiolipin Biosynthesis CL(18:1(11Z)/22:5(4Z,7Z,10Z,13Z,16Z)/20:4(5Z,8Z,11Z,14Z)/22:5(4Z,7Z,10Z,13Z,16Z)) (SMP0078976); Cardiolipin Biosynthesis CL(18:1(11Z)/22:5(4Z,7Z,10Z,13Z,16Z)/20:4(5Z,8Z,11Z,14Z)/22:5(7Z,10Z,13Z,16Z,19Z)) (SMP0078977); Cardiolipin Biosynthesis CL(18:1(11Z)/22:5(4Z,7Z,10Z,13Z,16Z)/22:5(4Z,7Z,10Z,13Z,16Z)/16:0) (SMP0078978); Cardiolipin Biosynthesis CL(18:1(11Z)/22:5(4Z,7Z,10Z,13Z,16Z)/22:5(4Z,7Z,10Z,13Z,16Z)/16:1(9Z)) (SMP0078979); Cardiolipin Biosynthesis CL(18:1(11Z)/22:5(4Z,7Z,10Z,13Z,16Z)/22:5(4Z,7Z,10Z,13Z,16Z)/18:0) (SMP0078980); Cardiolipin Biosynthesis CL(18:1(11Z)/22:5(4Z,7Z,10Z,13Z,16Z)/22:5(4Z,7Z,10Z,13Z,16Z)/18:1(11Z)) (SMP0078981); Cardiolipin Biosynthesis CL(18:1(11Z)/22:5(4Z,7Z,10Z,13Z,16Z)/22:5(4Z,7Z,10Z,13Z,16Z)/18:1(9Z)) (SMP0078982); Cardiolipin Biosynthesis CL(18:1(11Z)/22:5(4Z,7Z,10Z,13Z,16Z)/22:5(4Z,7Z,10Z,13Z,16Z)/18:2(9Z,12Z)) (SMP0078983); Cardiolipin Biosynthesis CL(18:1(11Z)/22:5(4Z,7Z,10Z,13Z,16Z)/22:5(4Z,7Z,10Z,13Z,16Z)/20:4(5Z,8Z,11Z,14Z)) (SMP0078984); Cardiolipin Biosynthesis CL(18:1(11Z)/22:5(4Z,7Z,10Z,13Z,16Z)/22:5(4Z,7Z,10Z,13Z,16Z)/22:5(4Z,7Z,10Z,13Z,16Z)) (SMP0078985); Cardiolipin Biosynthesis CL(18:1(11Z)/22:5(4Z,7Z,10Z,13Z,16Z)/22:5(4Z,7Z,10Z,13Z,16Z)/22:5(7Z,10Z,13Z,16Z,19Z)) (SMP0078986); Cardiolipin Biosynthesis CL(18:1(11Z)/22:5(4Z,7Z,10Z,13Z,16Z)/22:5(4Z,7Z,10Z,13Z,16Z)/22:6(4Z,7Z,10Z,13Z,16Z,19Z)) (SMP0078987); Cardiolipin Biosynthesis CL(18:1(11Z)/22:5(4Z,7Z,10Z,13Z,16Z)/22:5(7Z,10Z,13Z,16Z,19Z)/16:0) (SMP0078988); Cardiolipin Biosynthesis CL(18:1(11Z)/22:5(4Z,7Z,10Z,13Z,16Z)/22:5(7Z,10Z,13Z,16Z,19Z)/16:1(9Z)) (SMP0078989); Cardiolipin Biosynthesis CL(18:1(11Z)/22:5(4Z,7Z,10Z,13Z,16Z)/22:5(7Z,10Z,13Z,16Z,19Z)/18:0) (SMP0078990); Cardiolipin Biosynthesis CL(18:1(11Z)/22:5(4Z,7Z,10Z,13Z,16Z)/22:5(7Z,10Z,13Z,16Z,19Z)/18:1(11Z)) (SMP0078991); Cardiolipin Biosynthesis CL(18:1(11Z)/22:5(4Z,7Z,10Z,13Z,16Z)/22:5(7Z,10Z,13Z,16Z,19Z)/18:1(9Z)) (SMP0078992); Cardiolipin Biosynthesis CL(18:1(11Z)/22:5(4Z,7Z,10Z,13Z,16Z)/22:5(7Z,10Z,13Z,16Z,19Z)/18:2(9Z,12Z)) (SMP0078993); Cardiolipin Biosynthesis CL(18:1(11Z)/22:5(4Z,7Z,10Z,13Z,16Z)/22:5(7Z,10Z,13Z,16Z,19Z)/20:4(5Z,8Z,11Z,14Z)) (SMP0078994); Cardiolipin Biosynthesis CL(18:1(11Z)/22:5(4Z,7Z,10Z,13Z,16Z)/22:5(7Z,10Z,13Z,16Z,19Z)/22:5(4Z,7Z,10Z,13Z,16Z)) (SMP0078995); Cardiolipin Biosynthesis CL(18:1(11Z)/22:5(4Z,7Z,10Z,13Z,16Z)/22:5(7Z,10Z,13Z,16Z,19Z)/22:5(7Z,10Z,13Z,16Z,19Z)) (SMP0078996); Cardiolipin Biosynthesis CL(18:1(11Z)/22:5(4Z,7Z,10Z,13Z,16Z)/22:5(7Z,10Z,13Z,16Z,19Z)/22:6(4Z,7Z,10Z,13Z,16Z,19Z)) (SMP0078997); Cardiolipin Biosynthesis CL(18:1(11Z)/22:5(4Z,7Z,10Z,13Z,16Z)/22:6(4Z,7Z,10Z,13Z,16Z,19Z)/18:1(11Z)) (SMP0078998); Cardiolipin Biosynthesis CL(18:1(11Z)/22:5(4Z,7Z,10Z,13Z,16Z)/22:6(4Z,7Z,10Z,13Z,16Z,19Z)/18:1(9Z)) (SMP0078999); Cardiolipin Biosynthesis CL(18:1(11Z)/22:5(4Z,7Z,10Z,13Z,16Z)/22:6(4Z,7Z,10Z,13Z,16Z,19Z)/22:5(4Z,7Z,10Z,13Z,16Z)) (SMP0079000); Cardiolipin Biosynthesis CL(18:1(11Z)/22:5(4Z,7Z,10Z,13Z,16Z)/22:6(4Z,7Z,10Z,13Z,16Z,19Z)/22:5(7Z,10Z,13Z,16Z,19Z)) (SMP0079001); Cardiolipin Biosynthesis CL(18:1(11Z)/22:5(4Z,7Z,10Z,13Z,16Z)/22:6(4Z,7Z,10Z,13Z,16Z,19Z)/22:6(4Z,7Z,10Z,13Z,16Z,19Z)) (SMP0079002); Cardiolipin Biosynthesis CL(18:1(11Z)/22:5(7Z,10Z,13Z,16Z,19Z)/18:1(11Z)/22:5(7Z,10Z,13Z,16Z,19Z)) (SMP0079003); Cardiolipin Biosynthesis CL(18:1(11Z)/22:5(7Z,10Z,13Z,16Z,19Z)/18:1(11Z)/22:6(4Z,7Z,10Z,13Z,16Z,19Z)) (SMP0079004); Cardiolipin Biosynthesis CL(18:1(11Z)/22:5(7Z,10Z,13Z,16Z,19Z)/18:1(9Z)/16:0) (SMP0079005); Cardiolipin Biosynthesis CL(18:1(11Z)/22:5(7Z,10Z,13Z,16Z,19Z)/18:1(9Z)/16:1(9Z)) (SMP0079006); Cardiolipin Biosynthesis CL(18:1(11Z)/22:5(7Z,10Z,13Z,16Z,19Z)/18:1(9Z)/18:0) (SMP0079007); Cardiolipin Biosynthesis CL(18:1(11Z)/22:5(7Z,10Z,13Z,16Z,19Z)/18:1(9Z)/18:1(11Z)) (SMP0079008); Cardiolipin Biosynthesis CL(18:1(11Z)/22:5(7Z,10Z,13Z,16Z,19Z)/18:1(9Z)/18:1(9Z)) (SMP0079009); Cardiolipin Biosynthesis CL(18:1(11Z)/22:5(7Z,10Z,13Z,16Z,19Z)/18:1(9Z)/18:2(9Z,12Z)) (SMP0079010); Cardiolipin Biosynthesis CL(18:1(11Z)/22:5(7Z,10Z,13Z,16Z,19Z)/18:1(9Z)/20:4(5Z,8Z,11Z,14Z)) (SMP0079011); Cardiolipin Biosynthesis CL(18:1(11Z)/22:5(7Z,10Z,13Z,16Z,19Z)/18:1(9Z)/22:5(4Z,7Z,10Z,13Z,16Z)) (SMP0079012); Cardiolipin Biosynthesis CL(18:1(11Z)/22:5(7Z,10Z,13Z,16Z,19Z)/18:1(9Z)/22:5(7Z,10Z,13Z,16Z,19Z)) (SMP0079013); Cardiolipin Biosynthesis CL(18:1(11Z)/22:5(7Z,10Z,13Z,16Z,19Z)/18:1(9Z)/22:6(4Z,7Z,10Z,13Z,16Z,19Z)) (SMP0079014); Cardiolipin Biosynthesis CL(18:1(11Z)/22:5(7Z,10Z,13Z,16Z,19Z)/18:2(9Z,12Z)/18:1(11Z)) (SMP0079015); Cardiolipin Biosynthesis CL(18:1(11Z)/22:5(7Z,10Z,13Z,16Z,19Z)/18:2(9Z,12Z)/18:1(9Z)) (SMP0079016); Cardiolipin Biosynthesis CL(18:1(11Z)/22:5(7Z,10Z,13Z,16Z,19Z)/18:2(9Z,12Z)/18:2(9Z,12Z)) (SMP0079017); Cardiolipin Biosynthesis CL(18:1(11Z)/22:5(7Z,10Z,13Z,16Z,19Z)/18:2(9Z,12Z)/22:5(4Z,7Z,10Z,13Z,16Z)) (SMP0079018); Cardiolipin Biosynthesis CL(18:1(11Z)/22:5(7Z,10Z,13Z,16Z,19Z)/18:2(9Z,12Z)/22:5(7Z,10Z,13Z,16Z,19Z)) (SMP0079019); Cardiolipin Biosynthesis CL(18:1(11Z)/22:5(7Z,10Z,13Z,16Z,19Z)/20:4(5Z,8Z,11Z,14Z)/18:1(11Z)) (SMP0079020); Cardiolipin Biosynthesis CL(18:1(11Z)/22:5(7Z,10Z,13Z,16Z,19Z)/20:4(5Z,8Z,11Z,14Z)/18:1(9Z)) (SMP0079021); Cardiolipin Biosynthesis CL(18:1(11Z)/22:5(7Z,10Z,13Z,16Z,19Z)/20:4(5Z,8Z,11Z,14Z)/20:4(5Z,8Z,11Z,14Z)) (SMP0079022); Cardiolipin Biosynthesis CL(18:1(11Z)/22:5(7Z,10Z,13Z,16Z,19Z)/20:4(5Z,8Z,11Z,14Z)/22:5(4Z,7Z,10Z,13Z,16Z)) (SMP0079023); Cardiolipin Biosynthesis CL(18:1(11Z)/22:5(7Z,10Z,13Z,16Z,19Z)/20:4(5Z,8Z,11Z,14Z)/22:5(7Z,10Z,13Z,16Z,19Z)) (SMP0079024); Cardiolipin Biosynthesis CL(18:1(11Z)/22:5(7Z,10Z,13Z,16Z,19Z)/22:5(4Z,7Z,10Z,13Z,16Z)/16:0) (SMP0079025); Cardiolipin Biosynthesis CL(18:1(11Z)/22:5(7Z,10Z,13Z,16Z,19Z)/22:5(4Z,7Z,10Z,13Z,16Z)/16:1(9Z)) (SMP0079026); Cardiolipin Biosynthesis CL(18:1(11Z)/22:5(7Z,10Z,13Z,16Z,19Z)/22:5(4Z,7Z,10Z,13Z,16Z)/18:0) (SMP0079027); Cardiolipin Biosynthesis CL(18:1(11Z)/22:5(7Z,10Z,13Z,16Z,19Z)/22:5(4Z,7Z,10Z,13Z,16Z)/18:1(11Z)) (SMP0079028); Cardiolipin Biosynthesis CL(18:1(11Z)/22:5(7Z,10Z,13Z,16Z,19Z)/22:5(4Z,7Z,10Z,13Z,16Z)/18:1(9Z)) (SMP0079029); Cardiolipin Biosynthesis CL(18:1(11Z)/22:5(7Z,10Z,13Z,16Z,19Z)/22:5(4Z,7Z,10Z,13Z,16Z)/18:2(9Z,12Z)) (SMP0079030); Cardiolipin Biosynthesis CL(18:1(11Z)/22:5(7Z,10Z,13Z,16Z,19Z)/22:5(4Z,7Z,10Z,13Z,16Z)/20:4(5Z,8Z,11Z,14Z)) (SMP0079031)

Protein: Dihydroxyacetone phosphate acyltransferase (gene GNPAT, UniProt A4IF87, BMDBP00212) (part 8 of 47)